Compound: Glutathione episulfonium ion
KEGG compound C14874

Properties:
- Formula: C12H20N3O6S
- Exact mass: 334.1073
- Mol weight: 334.37

Reactions:
- 1,2-Dibromoethane + Glutathione + H+ <=> Glutathione episulfonium ion + 2 Hydrobromic acid (R07113, EC 2.5.1.18)
- Glutathione episulfonium ion + H2O <=> S-(2-Hydroxyethyl)glutathione (R07117)
- Glutathione episulfonium ion <=> S-[2-(N7-Guanyl)ethyl]-N-acetyl-L-cysteine (R07119)

Pathways:
- Metabolism of xenobiotics by cytochrome P450 (map00980)
- Chemical carcinogenesis - DNA adducts (map05204)

Networks:
- DNA adduct formation (cancer) (nt06250)

Cross-references:
- PubChem: 17395872
- NIKKAJI: J665.777J
